Pathway figure: Rab Proteins Have Convergent Roles in Frontotemporal Dementia/Amyotrophic Lateral Sclerosis (FTD/ALS) and Parkinson’s disease (PD)
Paper: Lysosomal Dysfunction at the Centre of Parkinson’s Disease and Frontotemporal Dementia/Amyotrophic Lateral Sclerosis. Rebecca L. Wallings, et al. Trends Neurosci. ;42(12):899-912. PMC6931156, F3
Candidate Homo sapiens genes, from OCR of the figure and alias matching: LRRK2, TMEM230, C9orf72, CHMP2B, RAB35, ALS2, RAB10, TBK1, RAB39B, RAB1A

Caption: Rab proteins are heavily implicated in both FTD/ALS and PD, being shown to interact with several disease-associated proteins in a number of pathways that converge on the lysosome. (A) Leucine-rich repeat kinase 2 (LRRK2) mediates lipid droplet formation via Rab8. (B) Compartmentalisation and trafficking of lysosomal enzymes and membrane proteins in the trans-Golgi to the lysosome is crucial for lysosome function and is modulated by LRRK2, TMEM230 and chromosome 9 open reading frame 72 (C9ORF72) via their interaction with Rab proteins. (C) Effective lysosome exocytosis during stress-induced lysosome overload is key to cell survival and has been shown to be mediated by LRRK2 and its substrates, Rab7L1, Rab10, and Rab8. (D) C9ORF72 has been shown to act as a guanine exchange factor (GEF) for several Rab proteins implicated in autophagosome formation. (E) Both PD and FTD/ALS-associated proteins have been shown to modulate different stages of the endolysosomal pathway via their interactions with Rabs, intersecting at both early endosomes (EE) and recycling endosomes (RE). Blue boxes, PD; green boxes, FTD/ALS. Abbreviation: APh, autophagosome.
